An enzyme

Name of this enzyme: L-lactate dehydrogenase (quinone)
EC 1.1.5.15
Also called: lldD; lctD (gene name)

Orthologs:
  L-lactate dehydrogenase (quinone) (lldD, lctD, K29125): E. coli lldD
